ModelSEED biochemistry: EC 2.7.1 (part 3 of 6)

694 reactions.

ATP + Glycerate <=> ADP + H+ + 3-Phosphoglycerate
  glycerate kinase, rxn27895; EC 2.7.1.31; dG'0 -2.8 +/- 0.2 kcal/mol (eQuilibrator); KEGG R01514; MetaCyc GLY3KIN-RXN; BiGG GLYCK; Rhea 23516, 23517, 23518, 23519; also called ATP:(R)-glycerate 3-phosphotransferase; ATP:D-glycerate 2-phosphotransferase; D-glycerate 3-kinase; D-glycerate kinase; obsolete duplicate of rxn01102, rxn38124
ATP + Glycerate <=> ADP + H+ + 3-Phosphoglycerate
  glycerate kinase, rxn38124; EC 2.7.1.31; dG'0 -2.8 +/- 0.2 kcal/mol (eQuilibrator); KEGG R01514; MetaCyc GLY3KIN-RXN; BiGG GLYCK; Rhea 23516, 23517, 23518, 23519; also called ATP:(R)-glycerate 3-phosphotransferase; ATP:D-glycerate 2-phosphotransferase; D-glycerate 3-kinase; D-glycerate kinase; obsolete duplicate of rxn01102, rxn27895
ATP + Choline <=> ADP + H+ + Phosphocholine
  ATP:choline phosphotransferase, rxn00751; EC 2.7.1.32; dG'0 -4.2 +/- 0.1 kcal/mol (eQuilibrator); KEGG R01021; MetaCyc CHOLINE-KINASE-RXN; BiGG CHOLK, CKI1; Rhea 12837, 12838, 12839, 12840; also called Choline kinase; choline kinase; choline kinase (phosphorylating); choline phosphokinase
ATP + Choline <=> ADP + H+ + Phosphocholine
  CHOLINE-KINASE-RXN.n, rxn38064; EC 2.7.1.32; dG'0 -4.2 +/- 0.1 kcal/mol (eQuilibrator); KEGG R01021; MetaCyc CHOLINE-KINASE-RXN; BiGG CHOLK, CKI1; Rhea 12837, 12838, 12839, 12840; also called ATP:choline phosphotransferase; Choline kinase; choline kinase; choline kinase (phosphorylating); obsolete duplicate of rxn00751
ADP + H+ => ATP + Choline
  unnamed reaction, rxn48239; EC 2.7.1.32; MetaCyc CHOLINE-KINASE-RXN; not balanced as written (MI:C:-5/H:-13/N:-1/O:-4/P:-1|CI:1)
ATP + Pantetheine <=> ADP + H+ + Phosphopantetheine
  ATP:pantothenate 4'-phosphotransferase, rxn02128; EC 2.7.1.33, 2.7.1.34; dG'0 -4.0 +/- 0.3 kcal/mol (eQuilibrator); KEGG R02971; MetaCyc PANTETHEINE-KINASE-RXN; BiGG PTHKr; Rhea 22472, 22473, 22474, 22475; also called ATP:pantetheine 4'-phosphotransferase; pantetheine kinase; pantetheine kinase (phosphorylating)
ADP + Phosphopantetheine => ATP + PAN
  ATP:pantothenate 4'-phosphotransferase, rxn02162; EC 2.7.1.33; also called PNTK; pantothenate kinase; pantothenatekinase; not balanced as written (MI:C:2/H:5/N:1/O:-1/S:1)
ATP + N-Pantothenoylcysteine <=> ADP + H+ + (R)-4'-Phosphopantothenoyl-L-cysteine
  ATP:pantothenate 4'-phosphotransferase, rxn03047; EC 2.7.1.33; dG'0 -4.7 +/- 0.3 kcal/mol (eQuilibrator); KEGG R04391
ATP + PAN <=> ADP + H+ + 4-phosphopantothenate
  ATP:pantothenate 4'-phosphotransferase, rxn12510; EC 2.7.1.33; KEGG R03018; MetaCyc PANTOTHENATE-KIN-RXN; BiGG PNTK, YDR531W; Rhea 16373, 16374, 16375, 16376; also called ATP:(R)-pantothenate 4'-phosphotransferase; D-pantothenate kinase; pantothenate kinase; pantothenate kinase (phosphorylating)
ADP + H+ => ATP + PAN
  type III pantothenate kinase, rxn42076; EC 2.7.1.33; MetaCyc PANTOTHENATE-KIN-RXN; not balanced as written (MI:C:-9/H:-15/N:-1/O:-8/P:-1|CI:3)
ATP + Pyridoxal <=> ADP + Pyridoxal phosphate + H+
  ATP:pyridoxal 5'-phosphotransferase, rxn00124; EC 2.7.1.35; dG'0 -3.4 +/- 0.5 kcal/mol (eQuilibrator); KEGG R00174; MetaCyc PYRIDOXKIN-RXN; BiGG PYDXK, U83; Rhea 10224, 10225, 10226, 10227; also called RXNBWI-11; pyridoxal 5-phosphate-kinase; pyridoxal kinase; pyridoxal kinase (Pyridoxal)
ATP + PM <=> ADP + H+ + Pyridoxamine phosphate
  ATP:pyridoxal 5'-phosphotransferase, rxn01807; EC 2.7.1.35; dG'0 -2.6 +/- 0.7 kcal/mol (eQuilibrator); KEGG R02493; MetaCyc PYRAMKIN-RXN; BiGG PYDAMK, U82; Rhea 25104, 25105, 25106, 25107; also called pyridoxamine kinase
ATP + Pyridoxal <=> ADP + Pyridoxal phosphate + H+
  RXNBWI-11.d, rxn38691; EC 2.7.1.35; dG'0 -3.4 +/- 0.5 kcal/mol (eQuilibrator); KEGG R00174; MetaCyc PYRIDOXKIN-RXN; BiGG PYDXK, U83; Rhea 10224, 10225, 10226, 10227; also called ATP:pyridoxal 5'-phosphotransferase; RXNBWI-11; pyridoxal 5-phosphate-kinase; pyridoxal kinase; obsolete duplicate of rxn00124
ATP + PM <=> ADP + H+ + Pyridoxamine phosphate
  2.7.1.35 (plastidal), rxn38694; EC 2.7.1.35; dG'0 -2.6 +/- 0.7 kcal/mol (eQuilibrator); KEGG R02493; MetaCyc PYRAMKIN-RXN; BiGG PYDAMK, U82; Rhea 25104, 25105, 25106, 25107; also called ATP:pyridoxal 5'-phosphotransferase; pyridoxamine kinase; obsolete duplicate of rxn01807
ATP + Mevalonic acid <=> ADP + H+ + 5-phosphomevalonate
  ATP:(R)-mevalonate 5-phosphotransferase, rxn01607; EC 2.7.1.36; dG'0 -2.5 +/- 0.5 kcal/mol (eQuilibrator); KEGG R02245; MetaCyc MEVALONATE-KINASE-RXN; BiGG ERG12_1, MEVK1; Rhea 17065, 17066, 17067, 17068; also called ATP:mevalonate 5-phosphotransferase; MVA kinase; mevalonate 5-phosphotransferase; mevalonate kinase
ATP + Mevalonic acid <=> ADP + H+ + 5-phosphomevalonate
  mevalonate kinase, rxn20204; EC 2.7.1.36; dG'0 -2.5 +/- 0.5 kcal/mol (eQuilibrator); KEGG R02245; MetaCyc MEVALONATE-KINASE-RXN; BiGG ERG12_1, MEVK1; Rhea 17065, 17066, 17067, 17068; also called ATP:(R)-mevalonate 5-phosphotransferase; ATP:mevalonate 5-phosphotransferase; MVA kinase; mevalonate 5-phosphotransferase; obsolete duplicate of rxn01607
4 ATP + 2 Phosphorylases-b <=> 4 ADP + Phosphorylases-a
  Dephosphophosphorylase kinase, rxn28079; EC 2.7.1.38; also called Phosphorylase kinase; not balanced as written (CPDFORMERROR)
ATP + L-Homoserine <=> ADP + H+ + O-Phospho-L-homoserine
  ATP:L-homoserine O-phosphotransferase, rxn01300; EC 2.7.1.39; KEGG R01771; MetaCyc HOMOSERKIN-RXN; BiGG HSK, THR1; Rhea 13985, 13986, 13987, 13988; also called homoserine kinase; homoserine kinase (phosphorylating); homoserinekinase
ATP + L-Homoserine <=> ADP + H+ + O-Phospho-L-homoserine
  homoserine kinase, rxn19905; EC 2.7.1.39; KEGG R01771; MetaCyc HOMOSERKIN-RXN; BiGG HSK, THR1; Rhea 13985, 13986, 13987, 13988; also called ATP:L-homoserine O-phosphotransferase; homoserine kinase (phosphorylating); homoserinekinase; obsolete duplicate of rxn01300, rxn38151, rxn38152, rxn38153
ATP + L-Homoserine <=> ADP + H+ + O-Phospho-L-homoserine
  HOMOSERKIN-RXN.e, rxn38151; EC 2.7.1.39; KEGG R01771; MetaCyc HOMOSERKIN-RXN; BiGG HSK, THR1; Rhea 13985, 13986, 13987, 13988; also called ATP:L-homoserine O-phosphotransferase; homoserine kinase; homoserine kinase (phosphorylating); homoserinekinase; obsolete duplicate of rxn01300, rxn19905, rxn38152, rxn38153
ATP + L-Homoserine <=> ADP + H+ + O-Phospho-L-homoserine
  HOMOSERKIN-RXN.m, rxn38152; EC 2.7.1.39; KEGG R01771; MetaCyc HOMOSERKIN-RXN; BiGG HSK, THR1; Rhea 13985, 13986, 13987, 13988; also called ATP:L-homoserine O-phosphotransferase; homoserine kinase; homoserine kinase (phosphorylating); homoserinekinase; obsolete duplicate of rxn01300, rxn19905, rxn38151, rxn38153
ATP + L-Homoserine <=> ADP + H+ + O-Phospho-L-homoserine
  HOMOSERKIN-RXN.n, rxn38153; EC 2.7.1.39; KEGG R01771; MetaCyc HOMOSERKIN-RXN; BiGG HSK, THR1; Rhea 13985, 13986, 13987, 13988; also called ATP:L-homoserine O-phosphotransferase; homoserine kinase; homoserine kinase (phosphorylating); homoserinekinase; obsolete duplicate of rxn01300, rxn19905, rxn38151, rxn38152
ATP + Pyruvate <=> ADP + Phosphoenolpyruvate + H+
  ATP:pyruvate 2-O-phosphotransferase, rxn00148; EC 2.7.1.40; dG'0 4.7 +/- 1.1 kcal/mol (openTECR); KEGG R00200; MetaCyc PEPDEPHOS-RXN; BiGG CDC19, PYK, PYK2; Rhea 18157, 18158, 18159, 18160; also called ATP:pyruvate O2-phosphotransferase; phosphoenol transphosphorylase; phosphoenolpyruvate kinase; pyruvate kinase
Pyruvate + GTP <=> GDP + Phosphoenolpyruvate + H+
  GTP:pyruvate 2-O-phosphotransferase, rxn00304; EC 2.7.1.40; dG'0 6.0 +/- 1.5 kcal/mol (dGPredictor); KEGG R00430; Rhea 30295, 30296, 30297, 30298; also called GTP:pyruvate O2-phosphotransferase
Pyruvate + CTP <=> Phosphoenolpyruvate + H+ + CDP
  CTP:pyruvate 2-O-phosphotransferase, rxn00411; EC 2.7.1.40; dG'0 6.0 +/- 1.5 kcal/mol (dGPredictor); KEGG R00572; Rhea 56952, 56953, 56954, 56955; also called CTP:pyruvate O2-phosphotransferase
Pyruvate + UTP <=> UDP + Phosphoenolpyruvate + H+
  UTP:pyruvate 2-O-phosphotransferase, rxn00460; EC 2.7.1.40; dG'0 6.0 +/- 1.5 kcal/mol (dGPredictor); KEGG R00659; Rhea 56948, 56949, 56950, 56951; also called UTP:pyruvate O2-phosphotransferase
Pyruvate + ITP <=> Phosphoenolpyruvate + H+ + IDP
  ITP:pyruvate 2-O-phosphotransferase, rxn00517; EC 2.7.1.40; dG'0 6.0 +/- 1.5 kcal/mol (dGPredictor); KEGG R00724; Rhea 56956, 56957, 56958, 56959; also called ITP:pyruvate O2-phosphotransferase
Pyruvate + dATP <=> Phosphoenolpyruvate + H+ + dADP
  dATP:pyruvate 2-O-phosphotransferase, rxn00840; EC 2.7.1.40; dG'0 5.7 +/- 1.5 kcal/mol (dGPredictor); KEGG R01138; Rhea 30727, 30728, 30729, 30730; also called dATP:pyruvate O2-phosphotransferase
Pyruvate + dGTP <=> Phosphoenolpyruvate + H+ + dGDP
  dGTP:pyruvate 2-O-phosphotransferase, rxn01354; EC 2.7.1.40; dG'0 6.0 +/- 1.5 kcal/mol (dGPredictor); KEGG R01858; Rhea 30791, 30792, 30793, 30794; also called dATP:pyruvate O2-phosphotransferase
Pyruvate + NTP <=> Phosphoenolpyruvate + H+ + NDP
  NTP:pyruvate O2-phosphotransferase, rxn01667; EC 2.7.1.40; KEGG R02320; Rhea 56960, 56961, 56962, 56963
ATP + Pyruvate <=> ADP + Phosphoenolpyruvate + H+
  phosphoenol transphosphorylase, rxn20509; EC 2.7.1.40; dG'0 4.7 +/- 1.1 kcal/mol (openTECR); KEGG R00200; MetaCyc PEPDEPHOS-RXN; BiGG CDC19, PYK, PYK2; Rhea 18157, 18158, 18159, 18160; also called ATP:pyruvate 2-O-phosphotransferase; ATP:pyruvate O2-phosphotransferase; phosphoenolpyruvate kinase; pyruvate kinase; obsolete duplicate of rxn00148, rxn35242
Pyruvate + dATP <=> Phosphoenolpyruvate + H+ + dADP
  dATP:pyruvate 2-O-phosphotransferase, rxn32700; EC 2.7.1.40; dG'0 5.7 +/- 1.5 kcal/mol (dGPredictor); KEGG R01138; Rhea 30727, 30728, 30729, 30730; also called dATP:pyruvate O2-phosphotransferase; obsolete duplicate of rxn00840, rxn35439
Phosphoenolpyruvate + H+ + dGDP <=> Pyruvate + dGTP
  dGTP:pyruvate 2-O-phosphotransferase, rxn32775; EC 2.7.1.40; dG'0 -6.0 +/- 1.5 kcal/mol (dGPredictor); KEGG R01858; Rhea 30791, 30792, 30793, 30794; also called dATP:pyruvate O2-phosphotransferase; obsolete duplicate of rxn01354, rxn35430
Pyruvate + GTP <=> GDP + Phosphoenolpyruvate + H+
  GTP:pyruvate 2-O-phosphotransferase, rxn32979; EC 2.7.1.40; dG'0 6.0 +/- 1.5 kcal/mol (dGPredictor); KEGG R00430; Rhea 30295, 30296, 30297, 30298; also called GTP:pyruvate O2-phosphotransferase; obsolete duplicate of rxn00304, rxn35442
ADP + Phosphoenolpyruvate + H+ <=> ATP + Pyruvate
  pyruvate kinase, mitochondrial, rxn35242; EC 2.7.1.40; dG'0 -4.7 +/- 1.1 kcal/mol (openTECR); KEGG R00200; MetaCyc PEPDEPHOS-RXN; BiGG CDC19, PYK, PYK2; Rhea 18157, 18158, 18159, 18160; also called ATP:pyruvate 2-O-phosphotransferase; ATP:pyruvate O2-phosphotransferase; phosphoenol transphosphorylase; phosphoenolpyruvate kinase; obsolete duplicate of rxn00148, rxn20509
Phosphoenolpyruvate + H+ + dGDP <=> Pyruvate + dGTP
  dGTP:pyruvate 2-O-phosphotransferase, mitochondria, rxn35430; EC 2.7.1.40; dG'0 -6.0 +/- 1.5 kcal/mol (dGPredictor); KEGG R01858; Rhea 30791, 30792, 30793, 30794; also called dATP:pyruvate O2-phosphotransferase; dGTP:pyruvate 2-O-phosphotransferase; obsolete duplicate of rxn01354, rxn32775
Phosphoenolpyruvate + H+ + dADP <=> Pyruvate + dATP
  dATP:pyruvate 2-O-phosphotransferase, rxn35439; EC 2.7.1.40; dG'0 -5.7 +/- 1.5 kcal/mol (dGPredictor); KEGG R01138; Rhea 30727, 30728, 30729, 30730; also called dATP:pyruvate O2-phosphotransferase; obsolete duplicate of rxn00840, rxn32700
GDP + Phosphoenolpyruvate + H+ <=> Pyruvate + GTP
  GTP:pyruvate 2-O-phosphotransferase, mitochondria, rxn35442; EC 2.7.1.40; dG'0 -6.0 +/- 1.5 kcal/mol (dGPredictor); KEGG R00430; Rhea 30295, 30296, 30297, 30298; also called GTP:pyruvate 2-O-phosphotransferase; GTP:pyruvate O2-phosphotransferase; obsolete duplicate of rxn00304, rxn32979
GDP + H+ => Pyruvate + GTP
  unnamed reaction, rxn40816; EC 2.7.1.40; dG'0 -293.3 +/- 1.6 kcal/mol (dGPredictor); MetaCyc RXN-14117; not balanced as written (MI:C:-3/H:-2/O:-6/P:-1|CI:3)
2 Glucose-1-phosphate <=> D-Glucose + D-glucose-1,6-biphosphate
  D-Glucose-1-phosphate:D-glucose-1-phosphate 6-phosphotransferase, rxn00013; EC 2.7.1.41; dG'0 -1.4 +/- 1.5 kcal/mol (dGPredictor); KEGG R00016; MetaCyc GLUCOSE-1-PHOSPHATE-PHOSPHODISMUTASE-RXN; also called glucose-1-phosphate phosphodismutase
2 H+ + 2 Glucose-1-phosphate <=> D-Glucose + alpha-D-glucose-1,6-biphosphate
  D-Glucose-1-phosphate:D-glucose-1-phosphate 6-phosphotransferase, rxn00705; EC 2.7.1.41; KEGG R00960
2 Glucose-1-phosphate <=> beta-D-Glucose + D-glucose-1,6-biphosphate
  glucose-1-phosphate phosphodismutase, rxn19813; EC 2.7.1.41; MetaCyc GLUCOSE-1-PHOSPHATE-PHOSPHODISMUTASE-RXN; also called D-glucose-1-phosphate:D-glucose-1-phosphate 6-phosphotransferase
Glucose-1-phosphate + Riboflavin <=> D-Glucose + FMN
  D-Glucose-1-phosphate:riboflavin 5'-phosphotransferase, rxn00393; EC 2.7.1.42; KEGG R00550; MetaCyc RIBOFLAVIN-PHOSPHOTRANSFERASE-RXN; Rhea 20409, 20410, 20411, 20412
Glucose-1-phosphate + Riboflavin <=> FMN + beta-D-Glucose
  D-Glucose-1-phosphate:riboflavin 5'-phosphotransferase, rxn15051; EC 2.7.1.42; dG'0 7.4 +/- 0.8 kcal/mol (eQuilibrator); KEGG R00550; MetaCyc RIBOFLAVIN-PHOSPHOTRANSFERASE-RXN; also called G-1-P phosphotransferase; alpha-D-glucose-1-phosphate:riboflavin 5'-phosphotransferase; glucose-1-phosphate phosphotransferase; riboflavin phosphotransferase
Glucose-1-phosphate + Riboflavin <=> FMN + alpha-D-Glucose
  D-Glucose-1-phosphate:riboflavin 5'-phosphotransferase, rxn15052; EC 2.7.1.42; dG'0 7.4 +/- 0.8 kcal/mol (eQuilibrator); KEGG R00550
ATP + Glucuronate <=> ADP + H+ + 1-Phospho-alpha-D-glucuronate
  ATP:D-glucuronate 1-phosphotransferase, rxn01076; EC 2.7.1.43; dG'0 -2.4 +/- 1.5 kcal/mol (dGPredictor); KEGG R01476; MetaCyc GLUCURONOKINASE-RXN; Rhea 17005, 17006, 17007, 17008; also called Glucuronokinase
ATP + beta-D-Glucuronic acid <=> ADP + H+ + 1-Phospho-alpha-D-glucuronate
  ATP:D-glucuronate 1-phosphotransferase, rxn15209; EC 2.7.1.43; dG'0 -1.9 +/- 0.6 kcal/mol (eQuilibrator); KEGG R01476; MetaCyc GLUCURONOKINASE-RXN; also called glucurono-glucuronokinase; glucuronokinase; glucuronokinase (phosphorylating)
ATP + GLUCURONATE <=> ADP + H+ + 1-Phospho-alpha-D-glucuronate
  glucuronokinase, rxn19822; EC 2.7.1.43; dG'0 -4.0 +/- 0.6 kcal/mol (eQuilibrator); MetaCyc GLUCURONOKINASE-RXN; also called ATP:D-glucuronate 1-phosphotransferase; glucurono-glucuronokinase; glucuronokinase (phosphorylating)
ATP + Glucuronate <=> ADP + H+ + 1-Phospho-alpha-D-glucuronate
  Glucuronokinase, rxn32311; EC 2.7.1.43; dG'0 -2.4 +/- 1.5 kcal/mol (dGPredictor); KEGG R01476; MetaCyc GLUCURONOKINASE-RXN; Rhea 17005, 17006, 17007, 17008; also called ATP:D-glucuronate 1-phosphotransferase; obsolete duplicate of rxn01076
ATP + D-Galacturonate <=> ADP + H+ + D-Galacturonate 1-phosphate
  ATP:D-galacturonate 1-phosphotransferase, rxn01455; EC 2.7.1.44; dG'0 -2.5 +/- 0.5 kcal/mol (eQuilibrator); KEGG R01980; MetaCyc GALACTURONOKINASE-RXN; Rhea 12965, 12966, 12967, 12968; also called galacturonokinase; galacturonokinase (phosphorylating) D-galacturonic acid kinase
ATP + galacturonate <=> ADP + H+ + D-Galacturonate 1-phosphate
  ATP:D-galacturonate 1-phosphotransferase, rxn15290; EC 2.7.1.44; dG'0 -1.9 +/- 0.4 kcal/mol (eQuilibrator); KEGG R01980; also called Galacturonokinase
ATP + galacturonate <=> ADP + H+ + D-Galacturonate 1-phosphate
  Galacturonokinase, rxn33708; EC 2.7.1.44; dG'0 -1.9 +/- 0.4 kcal/mol (eQuilibrator); KEGG R01980; also called ATP:D-galacturonate 1-phosphotransferase; obsolete duplicate of rxn15290, rxn33833, rxn33836, rxn33837
ATP + galacturonate <=> ADP + H+ + D-Galacturonate 1-phosphate
  Galacturonokinase, rxn33833; EC 2.7.1.44; dG'0 -1.9 +/- 0.4 kcal/mol (eQuilibrator); KEGG R01980; also called ATP:D-galacturonate 1-phosphotransferase; obsolete duplicate of rxn15290, rxn33708, rxn33836, rxn33837
ATP + galacturonate <=> ADP + H+ + D-Galacturonate 1-phosphate
  Galacturonokinase, rxn33836; EC 2.7.1.44; dG'0 -1.9 +/- 0.4 kcal/mol (eQuilibrator); KEGG R01980; also called ATP:D-galacturonate 1-phosphotransferase; obsolete duplicate of rxn15290, rxn33708, rxn33833, rxn33837
ATP + galacturonate <=> ADP + H+ + D-Galacturonate 1-phosphate
  Galacturonokinase, rxn33837; EC 2.7.1.44; dG'0 -1.9 +/- 0.4 kcal/mol (eQuilibrator); KEGG R01980; also called ATP:D-galacturonate 1-phosphotransferase; obsolete duplicate of rxn15290, rxn33708, rxn33833, rxn33836
ATP + 2-keto-3-deoxygluconate <=> ADP + H+ + 2-Dehydro-3-deoxy-D-galactonate 6-phosphate
  ATP:2-dehydro-3-deoxy-D-gluconate 6-phosphotransferase, rxn15220; EC 2.7.1.45; KEGG R01541
ATP + L-Arabinose <=> ADP + H+ + beta-L-Arabinose 1-phosphate
  ATP:L-arabinose 1-phosphotransferase, rxn01287; EC 2.7.1.46; dG'0 -0.7 +/- 0.5 kcal/mol (eQuilibrator); KEGG R01754; Rhea 20153, 20154, 20155, 20156
ATP + beta-L-Arabinose <=> ADP + H+ + beta-L-Arabinose 1-phosphate
  ATP:L-arabinose 1-phosphotransferase, rxn15234; EC 2.7.1.46; dG'0 -2.5 +/- 0.5 kcal/mol (eQuilibrator); KEGG R01754; MetaCyc L-ARABINOKINASE-RXN; also called L-arabinokinase; L-arabinokinase (phosphorylating)
ATP + alpha-L-Arabinose <=> ADP + H+ + beta-L-Arabinose 1-phosphate
  ATP:L-arabinose 1-phosphotransferase, rxn15235; EC 2.7.1.46; dG'0 -2.5 +/- 0.5 kcal/mol (eQuilibrator); KEGG R01754; MetaCyc L-ARABINOKINASE-RXN; also called L-arabinokinase; L-arabinokinase (phosphorylating)
ATP + L-ARABINOSE <=> ADP + H+ + beta-L-Arabinose 1-phosphate
  L-arabinokinase (phosphorylating), rxn20000; EC 2.7.1.46; dG'0 -3.0 +/- 0.5 kcal/mol (eQuilibrator); MetaCyc L-ARABINOKINASE-RXN; also called ATP:L-arabinose 1-phosphotransferase; L-arabinokinase
ATP + beta-L-arabinopyranose <=> ADP + H+ + beta-L-Arabinose 1-phosphate
  L-arabinokinase (phosphorylating), rxn36751; EC 2.7.1.46; dG'0 -1.1 +/- 0.4 kcal/mol (eQuilibrator); MetaCyc L-ARABINOKINASE-RXN; also called ATP:L-arabinose 1-phosphotransferase; L-arabinokinase
ATP + Ribulose <=> ADP + H+ + L-ribulose-5-phosphate
  D-Ribulokinase, rxn33868; EC 2.7.1.47; dG'0 -2.7 +/- 0.5 kcal/mol (eQuilibrator)
UTP + Cytidine <=> UDP + CMP + H+
  UTP:cytidine 5'-phosphotransferase, rxn00368; EC 2.7.1.48; KEGG R00516
ITP + Cytidine <=> CMP + H+ + IDP
  ITP:cytidine 5'-phosphotransferase, rxn00707; EC 2.7.1.48; KEGG R00962; BiGG CYTDK3; also called cytidine kinase (ITP)
ATP + Uridine <=> ADP + H+ + UMP
  ATP:uridine 5'-phosphotransferase, rxn00709; EC 2.7.1.48; KEGG R00964; MetaCyc URIDINEKIN-RXN; BiGG URIK1, URK1_3; Rhea 16825, 16826, 16827, 16828; also called Uridine kinase; pyrimidine ribonucleoside kinase; uridine kinase; uridine kinase (ATP:Uridine)
UTP + Uridine <=> UDP + H+ + UMP
  UTP:uridine 5'-phosphotransferase, rxn00712; EC 2.7.1.48; KEGG R00967
GTP + Uridine <=> GDP + H+ + UMP
  GTP:uridine 5'-phosphotransferase, rxn00713; EC 2.7.1.48; KEGG R00968; MetaCyc URKI-RXN; BiGG URIK2, URK1_1; Rhea 27650, 27651, 27652, 27653; also called uridine kinase (GTP:Uridine)
ITP + Uridine <=> H+ + IDP + UMP
  ITP:uridine 5'-phosphotransferase, rxn00715; EC 2.7.1.48; KEGG R00970; BiGG URIK3; also called uridine kinase (ITP:Uridine)
dATP + Cytidine <=> CMP + H+ + dADP
  dATP:cytidine 5'-phosphotransferase, rxn01128; EC 2.7.1.48; dG'0 -3.6 +/- 0.8 kcal/mol (eQuilibrator); KEGG R01548
dATP + Uridine <=> H+ + UMP + dADP
  dATP:uridine 5'-phosphotransferase, rxn01129; EC 2.7.1.48; KEGG R01549
dGTP + Uridine <=> H+ + UMP + dGDP
  dGTP:uridine 5'-phosphotransferase, rxn01370; EC 2.7.1.48; KEGG R01880
dGTP + Cytidine <=> CMP + H+ + dGDP
  dGTP:cytidine 5'-phosphotransferase, rxn01510; EC 2.7.1.48; KEGG R02091
TTP + Cytidine <=> CMP + H+ + dTDP
  dTTP:cytidine 5'-phosphotransferase, rxn01515; EC 2.7.1.48; KEGG R02096
Uridine + TTP <=> H+ + UMP + dTDP
  dTTP:uridine 5'-phosphotransferase, rxn01516; EC 2.7.1.48; KEGG R02097
Uridine + dCTP <=> H+ + UMP + dCDP
  dCTP:uridine 5'-phosphotransferase, rxn01674; EC 2.7.1.48; KEGG R02327
Uridine + dUTP <=> H+ + UMP + dUDP
  dUTP:uridine 5'-phosphotransferase, rxn01679; EC 2.7.1.48; KEGG R02332
dCTP + Cytidine <=> CMP + H+ + dCDP
  dCTP:cytidine 5'-phosphotransferase, rxn01705; EC 2.7.1.48; KEGG R02371
dUTP + Cytidine <=> CMP + H+ + dUDP
  dUTP:cytidine 5'-phosphotransferase, rxn01706; EC 2.7.1.48; dG'0 -3.5 +/- 0.6 kcal/mol (eQuilibrator); KEGG R02372
ATP + 5-Fluorouridine <=> ADP + H+ + 5-Fluorouridine monophosphate
  ATP:5-fluorouridine 5'-phosphotransferase, rxn11760; EC 2.7.1.48; dG'0 -3.1 +/- 0.4 kcal/mol (eQuilibrator); KEGG R08232; Rhea 63916, 63917, 63918, 63919
ATP + Uridine <=> ADP + H+ + UMP
  URIDINEKIN-RXN.d, rxn33181; EC 2.7.1.48; KEGG R00964; MetaCyc URIDINEKIN-RXN; BiGG URIK1, URK1_3; Rhea 16825, 16826, 16827, 16828; also called ATP:uridine 5'-phosphotransferase; Uridine kinase; pyrimidine ribonucleoside kinase; uridine kinase; obsolete duplicate of rxn00709, rxn38830, rxn38831
GTP + Uridine <=> GDP + H+ + UMP
  GTP:uridine 5'-phosphotransferase, rxn33201; EC 2.7.1.48; KEGG R00968; MetaCyc URKI-RXN; BiGG URIK2, URK1_1; Rhea 27650, 27651, 27652, 27653; also called uridine kinase (GTP:Uridine); obsolete duplicate of rxn00713, rxn38832, rxn38833
ATP + Uridine <=> ADP + H+ + UMP
  URIDINEKIN-RXN.e, rxn38830; EC 2.7.1.48; KEGG R00964; MetaCyc URIDINEKIN-RXN; BiGG URIK1, URK1_3; Rhea 16825, 16826, 16827, 16828; also called ATP:uridine 5'-phosphotransferase; Uridine kinase; pyrimidine ribonucleoside kinase; uridine kinase; obsolete duplicate of rxn00709, rxn33181, rxn38831
ATP + Uridine <=> ADP + H+ + UMP
  URIDINEKIN-RXN.n, rxn38831; EC 2.7.1.48; KEGG R00964; MetaCyc URIDINEKIN-RXN; BiGG URIK1, URK1_3; Rhea 16825, 16826, 16827, 16828; also called ATP:uridine 5'-phosphotransferase; Uridine kinase; pyrimidine ribonucleoside kinase; uridine kinase; obsolete duplicate of rxn00709, rxn33181, rxn38830
GTP + Uridine <=> GDP + H+ + UMP
  GTP:uridine 5'-phosphotransferase, rxn38832; EC 2.7.1.48; KEGG R00968; MetaCyc URKI-RXN; BiGG URIK2, URK1_1; Rhea 27650, 27651, 27652, 27653; also called uridine kinase (GTP:Uridine); obsolete duplicate of rxn00713, rxn33201, rxn38833
GTP + Uridine <=> GDP + H+ + UMP
  GTP:uridine 5'-phosphotransferase, rxn38833; EC 2.7.1.48; KEGG R00968; MetaCyc URKI-RXN; BiGG URIK2, URK1_1; Rhea 27650, 27651, 27652, 27653; also called uridine kinase (GTP:Uridine); obsolete duplicate of rxn00713, rxn33201, rxn38832
ATP + Toxopyrimidine <=> ADP + H+ + 4-Amino-5-phosphomethyl-2-methylpyrimidine
  ATP:4-amino-5-hydroxymethyl-2-methylpyrimidine 5-phosphotransferase, rxn02484; EC 2.7.1.49; dG'0 -1.3 +/- 0.5 kcal/mol (eQuilibrator); KEGG R03471; MetaCyc OHMETPYRKIN-RXN; BiGG HMPK1, THI20_1, THI21, THI22; Rhea 23096, 23097, 23098, 23099; also called hydroxymethylpyrimidine kinase; hydroxymethylpyrimidine kinase (ATP); hydroxymethylpyrimidine kinase (phosphorylating)
ATP + Toxopyrimidine <=> ADP + H+ + 4-Amino-5-phosphomethyl-2-methylpyrimidine
  hydroxymethylpyrimidine kinase (phosphorylating), rxn28046; EC 2.7.1.49; dG'0 -1.3 +/- 0.5 kcal/mol (eQuilibrator); KEGG R03471; MetaCyc OHMETPYRKIN-RXN; BiGG HMPK1, THI20_1, THI21, THI22; Rhea 23096, 23097, 23098, 23099; also called ATP:4-amino-5-hydroxymethyl-2-methylpyrimidine 5-phosphotransferase; hydroxymethylpyrimidine kinase; hydroxymethylpyrimidine kinase (ATP); obsolete duplicate of rxn02484
ATP + Toxopyrimidine <=> ADP + hydroxymethylpyrimidine phosphate
  Hydroxymethylpyrimidine kinase, rxn33503; EC 2.7.1.49; not balanced as written (CPDFORMERROR)
ATP + 4-Methyl-5--2-hydroxyethyl-thiazole <=> ADP + H+ + 4-Methyl-5--2-phosphoethyl-thiazole
  ATP:4-methyl-5-(2-hydroxyethyl)-thiazole 2-phosphotransferase, rxn03075; EC 2.7.1.50; dG'0 -2.8 +/- 0.5 kcal/mol (eQuilibrator); KEGG R04448; MetaCyc THIAZOLSYN3-RXN; BiGG HETZK, THI6_1; Rhea 24212, 24213, 24214, 24215; also called 4-methyl-5-(beta-hydroxyethyl)thiazole kinase; ATP:4-methyl-5-(2-hydroxyethyl)thiazole 2-phosphotransferase; Hydroxyethylthiazole kinase; hydroxyethylthiazole kinase
ATP + 4-Methyl-5--2-hydroxyethyl-thiazole <=> ADP + H+ + 4-Methyl-5--2-phosphoethyl-thiazole
  Hydroxyethylthiazole kinase, rxn31983; EC 2.7.1.50; dG'0 -2.8 +/- 0.5 kcal/mol (eQuilibrator); KEGG R04448; MetaCyc THIAZOLSYN3-RXN; BiGG HETZK, THI6_1; Rhea 24212, 24213, 24214, 24215; also called 4-methyl-5-(beta-hydroxyethyl)thiazole kinase; ATP:4-methyl-5-(2-hydroxyethyl)-thiazole 2-phosphotransferase; ATP:4-methyl-5-(2-hydroxyethyl)thiazole 2-phosphotransferase; hydroxyethylthiazole kinase (phosphorylating); obsolete duplicate of rxn03075
ATP + L-Fuculose <=> ADP + H+ + L-Fuculose1-phosphate
  ATP:L-fuculose 1-phosphotransferase, rxn02319; EC 2.7.1.51; dG'0 -3.1 +/- 1.5 kcal/mol (dGPredictor); KEGG R03241; MetaCyc FUCULOKIN-RXN; BiGG FCLK; Rhea 12376, 12377, 12378, 12379; also called L-fuculokinase; L-fuculokinase (phosphorylating); L-fuculose kinase
ATP + L-Fucose <=> ADP + H+ + L-Fucose 1-phosphate
  ATP:6-deoxy-L-galactose 1-phosphotransferase, rxn02262; EC 2.7.1.52; dG'0 -1.2 +/- 0.6 kcal/mol (eQuilibrator); KEGG R03161; MetaCyc FUCOKINASE-RXN; Rhea 13241, 13242, 13243, 13244; also called ATP:L-fucose 1-phosphotransferase; ATP:beta-L-fucose 1-phosphotransferase; L-fucokinase; L-fucose kinase
ATP + L-Fucose <=> ADP + H+ + L-Fucose 1-phosphate
  fucokinase, rxn19739; EC 2.7.1.52; dG'0 -1.2 +/- 0.6 kcal/mol (eQuilibrator); KEGG R03161; MetaCyc FUCOKINASE-RXN; Rhea 13241, 13242, 13243, 13244; also called ATP:6-deoxy-L-galactose 1-phosphotransferase; ATP:L-fucose 1-phosphotransferase; ATP:beta-L-fucose 1-phosphotransferase; L-fucokinase; obsolete duplicate of rxn02262
ATP + L-Lyxulose <=> ADP + H+ + L-Xylulose 5-phosphate
  ATP:L-xylulose 5-phosphotransferase, rxn01389; EC 2.7.1.53; dG'0 -4.6 +/- 0.8 kcal/mol (eQuilibrator); KEGG R01901; MetaCyc LYXK-RXN; BiGG LXYLK, XYLK2; Rhea 18869, 18870, 18871, 18872; also called L-xylulokinase; L-xylulokinase (phosphorylating)
ATP + 3-Dehydro-L-gulonate <=> ADP + H+ + 3-keto-L-gulonate-6-phosphate
  ATP:3-dehydro-L-gulonate 6-phosphotransferase, rxn04930; EC 2.7.1.53; dG'0 -3.4 +/- 0.4 kcal/mol (eQuilibrator); KEGG R07127; MetaCyc RXN0-704; BiGG 3KGK; Rhea 28222, 28223, 28224, 28225; also called 3-keto-L-gulonate kinase
ATP + D-Arabinose <=> ADP + H+ + D-Arabinose5-phosphate
  ATP:D-arabinose 5-phosphotransferase, rxn01148; EC 2.7.1.54; dG'0 -4.4 +/- 0.6 kcal/mol (eQuilibrator); KEGG R01573; Rhea 24588, 24589, 24590, 24591
ATP + D-ARABINOSE <=> ADP + H+ + D-Arabinose5-phosphate
  D-arabinokinase (phosphorylating), rxn19366; EC 2.7.1.54; dG'0 -3.6 +/- 1.5 kcal/mol (dGPredictor); MetaCyc D-ARABINOKINASE-RXN; also called ATP:D-arabinose 5-phosphotransferase; D-arabinokinase
ATP + D-Arabinose <=> ADP + H+ + D-Arabinose5-phosphate
  ATP:D-arabinose 5-phosphotransferase, rxn31950; EC 2.7.1.54; dG'0 -4.4 +/- 0.6 kcal/mol (eQuilibrator); KEGG R01573; Rhea 24588, 24589, 24590, 24591; obsolete duplicate of rxn01148, rxn31951, rxn31955
ATP + D-Arabinose <=> ADP + H+ + D-Arabinose5-phosphate
  ATP:D-arabinose 5-phosphotransferase, rxn31951; EC 2.7.1.54; dG'0 -4.4 +/- 0.6 kcal/mol (eQuilibrator); KEGG R01573; Rhea 24588, 24589, 24590, 24591; obsolete duplicate of rxn01148, rxn31950, rxn31955
ATP + D-Arabinose <=> ADP + H+ + D-Arabinose5-phosphate
  ATP:D-arabinose 5-phosphotransferase, rxn31955; EC 2.7.1.54; dG'0 -4.4 +/- 0.6 kcal/mol (eQuilibrator); KEGG R01573; Rhea 24588, 24589, 24590, 24591; obsolete duplicate of rxn01148, rxn31950, rxn31951
ATP + D-Allose <=> ADP + H+ + D-Allose 6-phosphate
  ATP:D-allose 6-phosphotransferase, rxn02552; EC 2.7.1.55; dG'0 0.5 +/- 0.5 kcal/mol (eQuilibrator); KEGG R03576; MetaCyc ALLOSE-KINASE-RXN; BiGG ALLK; also called Allose kinase; D-allokinase; D-allose-6-kinase; allokinase
ATP + D-fructose-1-phosphate <=> ADP + H+ + D-fructose-1,6-bisphosphate
  ATP:D-fructose-1-phosphate 6-phosphotransferase, rxn01492; EC 2.7.1.56; dG'0 -3.8 +/- 1.5 kcal/mol (dGPredictor); KEGG R02071; MetaCyc 1PFRUCTPHOSN-RXN; BiGG F1PK, FRUK, FRUK_r, U1; also called 1-phosphofructokinase; 1-phosphofructokinase (phosphorylating); ATP:D-fructose-phosphate 6-phosphotransferase; D-fructose-1-phosphate kinase
ATP + D-fructose-1-phosphate <=> ADP + H+ + D-fructose-1,6-bisphosphate
  fructose-1-phosphate kinase, rxn30019; EC 2.7.1.56; dG'0 -3.8 +/- 1.5 kcal/mol (dGPredictor); KEGG R02071; MetaCyc 1PFRUCTPHOSN-RXN; BiGG F1PK, FRUK, FRUK_r, U1; also called 1-phosphofructokinase; 1-phosphofructokinase (phosphorylating); ATP:D-fructose-1-phosphate 6-phosphotransferase; ATP:D-fructose-phosphate 6-phosphotransferase; obsolete duplicate of rxn01492
ATP + D-fructose-1-phosphate <=> ADP + H+ + beta-D-Fructose 1,6-bisphosphate
  ATP:D-fructose-1-phosphate 6-phosphotransferase, rxn33698; EC 2.7.1.56; dG'0 -3.1 +/- 0.7 kcal/mol (eQuilibrator); KEGG R02071; MetaCyc 1PFRUCTPHOSN-RXN; Rhea 14213, 14214, 14215, 14216
ATP + D-fructose-1-phosphate <=> ADP + H+ + beta-D-Fructose 1,6-bisphosphate
  ATP:D-fructose-1-phosphate 6-phosphotransferase, rxn33699; EC 2.7.1.56; dG'0 -3.1 +/- 0.7 kcal/mol (eQuilibrator); KEGG R02071; MetaCyc 1PFRUCTPHOSN-RXN; Rhea 14213, 14214, 14215, 14216; obsolete duplicate of rxn33698
ATP + N-Acetyl-D-glucosamine <=> ADP + H+ + N-Acetyl-D-glucosamine 6-phosphate
  ATP:N-acetyl-D-glucosamine 6-phosphotransferase, rxn00892; EC 2.7.1.59; dG'0 -1.9 +/- 0.7 kcal/mol (eQuilibrator); KEGG R01201; MetaCyc N-ACETYLGLUCOSAMINE-KINASE-RXN; BiGG ACGAMK; Rhea 17417, 17418, 17419, 17420; also called N-acetylglucosamine kinase
N-Acetyl-D-glucosamine <=> N-Acetyl-D-mannosamine
  N-acetyl-D-glucosamine 2-epimerase, rxn00897; EC 2.7.1.59, 5.1.3.8; dG'0 0.9 +/- 0.1 kcal/mol (openTECR); KEGG R01201, R01207; MetaCyc N-ACETYLGLUCOSAMINE-KINASE-RXN, RXN-16006; BiGG ACGAMK; also called ATP:N-acetyl-D-glucosamine 6-phosphotransferase; N-acetylglucosamine kinase
H2O + HCN => Formamide
  formamide hydro-lyase (cyanide-forming), rxn01023; EC 2.7.1.59, 4.2.1.66, 5.1.3.8; KEGG R01201, R01207, R01408; MetaCyc CYANIDE-HYDRATASE-RXN, N-ACETYLGLUCOSAMINE-KINASE-RXN, RXN-16006; BiGG ACGAMK; Rhea 21720, 21721, 21722, 21723; also called ATP:N-acetyl-D-glucosamine 6-phosphotransferase; Formamide hydro-lyase; N-acetyl-D-glucosamine 2-epimerase; N-acetylglucosamine kinase
NH3 + Acetaldehyde + HCN => H2O + H+ + alpha-Aminopropiononitrile
  R01410, rxn01024; EC 2.7.1.59, 4.2.1.66, 5.1.3.8; KEGG R01201, R01207, R01408, R01410; MetaCyc CYANIDE-HYDRATASE-RXN, N-ACETYLGLUCOSAMINE-KINASE-RXN, RXN-16006; BiGG ACGAMK; also called ATP:N-acetyl-D-glucosamine 6-phosphotransferase; Formamide hydro-lyase; N-acetyl-D-glucosamine 2-epimerase; N-acetylglucosamine kinase
Neu5Ac <=> Pyruvate + N-Acetyl-D-mannosamine
  N-Acetylneuraminate pyruvate-lyase (N-acetyl-D-mannosamine-forming), rxn01322; EC 2.7.1.59, 4.1.3.3, 4.2.1.66, 5.1.3.8; dG'0 1.7 +/- 0.4 kcal/mol (openTECR); KEGG R01201, R01207, R01408, R01410, R01811; MetaCyc ACNEULY-RXN, CYANIDE-HYDRATASE-RXN, N-ACETYLGLUCOSAMINE-KINASE-RXN, RXN-16006; BiGG ACGAMK, ACNML; also called ATP:N-acetyl-D-glucosamine 6-phosphotransferase; Formamide hydro-lyase; N-Acetylneuraminate lyase; N-Acetylneuraminate pyruvate-lyase
H2O => N-Acetyl-D-glucosamine
  [1,4-(N-Acetyl-beta-D-glucosaminyl)]n glycanohydrolase, rxn05941; EC 2.7.1.59, 3.2.1.14, 4.1.3.3, 4.2.1.66, 5.1.3.8; KEGG R01201, R01206, R01207, R01408, R01410, R01811; MetaCyc ACNEULY-RXN, CYANIDE-HYDRATASE-RXN, N-ACETYLGLUCOSAMINE-KINASE-RXN, RXN-16006; BiGG ACGAMK, ACNML; also called ATP:N-acetyl-D-glucosamine 6-phosphotransferase; Formamide hydro-lyase; N-Acetylneuraminate lyase; N-Acetylneuraminate pyruvate-lyase; not balanced as written (MI:C:8/H:13/N:1/O:5)